Thiabendazole
Caenorhabditis elegans, Comparative Toxicogenomics Database, MeSH D013827

Thiabendazole results in increased expression of mRNA:
- cyp-35A3, cyp-35A5, cyp-35C1, cyp-35D1, ugt-13, ugt-8 (PMID 23922869)

Effects on cell and tissue processes:
- Thiabendazole affects meiotic chromosome separation (PMID 30763314)
